Flcn (folliculin)
Rattus norvegicus, PhosphoSitePlus regulatory sites

Protein type: Tumor suppressor
UniProt: Q76JQ2

Modified sites with a known effect (2):
- S62 phosphorylation: SSRVRAHsPAEGAST | function: molecular association, regulation | protein binding: AMPKA1 (induced) | PMID 19695222; 19914239
- S302 phosphorylation: ESESWDNsEAEEEEK | function: molecular association, regulation | protein binding: AMPKA1 (disrupted) | PMID 19695222
